Natural lung-tropic TH9 cells: a sharp weapon for established lung metastases
Natural lung-tropic TH9 cells: a sharp weapon for established lung metastases. Tao Chen, et al. J Immunother Cancer. 2024;12(12). PMC11624796, F7

Working model of the mechanism of TH9 cells’ lung tropism and their antitumor effects. TH9 cells upregulate TRAF6 expression to activate the NF-κB signaling pathway, which requires phosphorylation of IKKs and resulting in ITCH phosphorylation. Phosphorylation of ITCH by IKKs inhibits its E3 ligase activity, thereby attenuating CXCR4 degradation and ultimately resulting in its accumulation in TH9 cells. Therefore, TH9 cells preferentially accumulate in the lungs due to CXCL12 chemoattraction and exhibit lung tropism. In the setting of lung metastasis, transfusion of TH9 cells inhibits tumor progression by enhancing the number of CD8+ T cells and ameliorating the immunosuppressive microenvironment with decreased TAM and MDSC. IKK, inhibitor of nuclear factor kappa B kinase; MDSC, myeloid-derived suppressor cell; TAM, tumor-associated macrophage; TH, T helper; TRAF6, tumor necrosis factor receptor associated factor 6

Automatic matches of the figure's words to Homo sapiens gene names (unchecked): TRAF6, CXCL12, CXCR4, ITCH, TAM
